Organism: Homo sapiens
Source: UniProt tissue, tissue

Members (5):
- CLCA1, MUC17, SPMIP6, SPRR2A, ST6GALNAC1

Category: Goblet cells